EC 6.3.2.B4: polyglycylase (BRENDA)
Reaction: ATP + alpha-tubulin + glycine = glycyl-alpha-tubulin + ADP + phosphate
Class: Ligases > Forming carbon-nitrogen bonds > Acid—amino-acid ligases (peptide synthases)
Synonyms: giardial TTLL3 protein, glycine ligase, gTTLL3, More, polyglycylase, protein polyglycylase, TTLL10

Ikegami, K.; Horigome, D.; Mukai, M.; Livnat, I.; MacGregor, G.R.; Setou, M. TTLL10 is a protein polyglycylase that can modify nucleosome assembly protein 1 (2008), FEBS Lett., 582, 1129-1134.
Organisms: Mus musculus
Natural substrates and products: ATP + alpha-tubulin + glycine -> glycyl-alpha-tubulin + ADP + phosphate; ATP + nucleosome assembly protein 1 + glycine -> glycylated nucleosome assembly protein 1 + ADP + phosphate (i.e. NAP1, glycylation at Glu residues at 359 and 360)
Cofactors: ATP (absolutely dependent on)
Metals and ions: Mg2+
Source tissue: tissue distribution study, overview; spermatid (immunohistochemic enzyme determination); testis
Variants: E499V (site-directed mutagenesis, inactive active site mutant)
Cloning: expression of GST-tagged TTLL10 in Spodoptera frugiperda Sf9 cells, co-expression of EGFP-tagged TTLL10 with FLAG-tagged NAP1 in HEK-293 cells
Purification: recombinant GST-tagged TTLL10 from Spodoptera frugiperda Sf9 cells, co-expression of EGFP-tagged TTLL10 with FLAG-tagged NAP1 in HEK-293 cells
Names used: glycine ligase; polyglycylase belongs to family of tubulin tyrosine ligase-like, TTLL, proteins; polyglycylase; protein polyglycylase; TTLL10

Lalle, M.; Camerini, S.; Cecchetti, S.; Fantauzzi, C.; Crescenzi, M.; Pozio, E. Giardia duodenalis 14-3-3 protein is polyglycylated by a tubulin tyrosine ligase-like member and deglycylated by two metallocarboxypeptidases (2011), J. Biol. Chem., 286, 4471-4484.
Organisms: Giardia intestinalis, Giardia intestinalis WBC6
Natural substrates and products: ATP + 14-3-3 protein + glycine -> glycyl-14-3-3 protein + ADP + phosphate [Giardia intestinalis, Giardia intestinalis WBC6]; ATP + alpha-tubulin + glycine -> glycyl-alpha-tubulin + ADP + phosphate [Giardia intestinalis, Giardia intestinalis WBC6]
Substrates and products: ATP + 14-3-3 protein + glycine -> glycyl-14-3-3 protein + ADP + phosphate (no activity with 14-3-3 proteinmutant E246A) [Giardia intestinalis, Giardia intestinalis WBC6]
Cofactors: ATP [Giardia intestinalis]
Metals and ions: Mg2+ (required) [Giardia intestinalis]
Function: evolution (the giardial TTLL3 protein, a member of the TTLL family) [Giardia intestinalis]; production of FLAG-gTTLL3 protein in trophozoites does not affect the deglycylation of 14-3-3 protein during encystation, 14-3-3 protein localization, or the encystation timing. The E246A mutant of 14-3-3 protein, which cannot be glycylated, localizes to the nuclei already at the trophozoite stage, resulting in a faster differentiation of trophozoites into cysts [Giardia intestinalis]; physiological function (Giardial gTTLL3 is responsible for the 14-3-3 protein and tubulin polyglycylation in vivo) [Giardia intestinalis]
Source tissue: trophozoite [Giardia intestinalis]
Subunits: x * 50000-520000, recombinant FLAG-tagged enzyme, SDS-PAGE [Giardia intestinalis]
pH optimum: 7 (assay at) [Giardia intestinalis]
Temperature optimum: 30 °C (assay at) [Giardia intestinalis]
Cloning: gene gtll3, phylogenetic analysis, RNA reverse transcription and real-time quantitative PCR expression analysis, expression of the N-terminally FLAG-tagged enzyme, under the constitutive promoter of the Gardia duodenalis alpha-tubulin gene, in Gardia duodenalis transgenic trophozoites, subcloning in Escherichia coli [Giardia intestinalis]
Purification: recombinant N-terminally FLAG-tagged enzyme from Gardia duodenalis trophozoites by FLAG affinity chromatography [Giardia intestinalis]
Names used: giardial TTLL3 protein [Giardia intestinalis]; gTTLL3 [Giardia intestinalis]